MNXR103677: RE2444

Reaction: 5-HT-moduline + H2O = L-leucyl-L-serine + D-Ala-Leu
Mass and charge balanced.
Compounds:
- 5-HT-moduline (MNXM166552; biggM:CE5829), C18H34N4O6, charge 0, SMILES CC(C)C[C@@H](N)C(O)=N[C@@H](CO)C(O)=N[C@H](C)C(O)=N[C@@H](CC(C)C)C(=O)O
- H2O (WATER; mnx:WATER), H2O, charge 0, SMILES [H]O[H]
- L-leucyl-L-serine (MNXM727718; biggM:CE5865), C9H18N2O4, charge 0, SMILES CC(C)C[C@@H]([NH3+])C(=O)N[C@@H](CO)C(=O)[O-]
- D-Ala-Leu (MNXM729871; chebi:73838), C9H18N2O3, charge 0, SMILES CC(C)C[C@H](NC(=O)[C@@H](C)N)C(=O)O

The same reaction in each source database:
- BiGG RE2444C (RE2444): L-leucyl-L-serine + L-alanyl-L-leucine = H2O H2O + 5-HT-moduline
- VMH RE2444C: Water + 5-HT-moduline => L-leucyl-L-serine + L-alanyl-L-leucine
